Negative regulatory network inhibits the DLK-1 pathway in C
The PHR proteins: intracellular signaling hubs in neuronal development and axon degeneration. Brock Grill, et al. Neural Dev. 2016;11:8. PMC4806438, Fig. 2

A negative regulatory network inhibits the DLK-1 pathway in C. elegans. Shown are the negative regulatory mechanisms that function as a network to restrain the activity of the DLK-1 MAP kinase pathway in the motor neurons and mechanosensory neurons of C. elegans. RPM-1 binds to PPM-2, and PPM-2 directly dephosphorylates and inhibits DLK-1 L. DLK-1S heterodimerizes with and inhibits DLK-1 L. RPM-1 and FSN-1 function as a complex to ubiquitinate DLK-1 L and target it for degradation. Finally, PPM-1 inhibits the DLK-1 pathway, most likely by dephosphorylating and inhibiting PMK-3 or MKK-4

Possible Caenorhabditis elegans genes, matched automatically to the figure's text: dlk-1, rpm-1, ppm-2, fsn-1, mkk-4, pmk-3, mak-2, cebp-1
